Organism: Homo sapiens
Source: DisGeNet, disease

Members (5):
BCAT2, BCKDHA, BCKDHB, DBT, PPM1K

Category: Intermediate Maple Syrup Urine Disease